tetra-arabinofuranoside (cpd16039) in ModelSEED biochemistry

formula C20H34O17, charge 0, mass 546.0

BiGG tarab__D

Formed in:
- D-Arabinose + 3 decaprenylphosphoryl-beta-D-arabinofuranose <=> 3 (E,E,E,E,E,E,E,Z,Z) decaprenyl phosphate + tetra-arabinofuranoside (rxn10664)
Consumed in:
- 12 D-Arabinose + 8 mannose capped hexa arabinofuranoside + 12 tetra-arabinofuranoside <=> 32 H2O + arabinan complex (Mtb) (rxn10719)